Molecular networks involved in the photoperiodic control of growth cessation and bud set in poplar
Photoperiod- and temperature-mediated control of growth cessation and dormancy in trees: a molecular perspective. Jay P Maurya, et al. Ann Bot. 2017 Sep;120(3):351-360. PMC5591416, F2

Molecular networks involved in the photoperiodic control of growth cessation and bud set in poplar. Long days (LDs) promote the expression of FT via CO. The downstream target of FT is LAP1, which in turn controls AIL1. AIL1 regulates the expression of core cell regulatory genes, e.g. D-type cyclins, that are involved in the control of cell division. These D-cyclins promote the division of meristematic cells in the apex, which results in active apical growth. The perception of SDs inhibits FT expression and, thus, the rest of the signalling pathway, which leads to growth cessation and dormancy establishment. SDs also induce the expression of FDL1 and ABI3. Both of these proteins are able to interact physically with each other and regulate the expression of genes involved in bud maturation and adaptive responses for cold tolerance (see text for details).

Possible Homo sapiens genes, matched automatically to the figure's text: ABI3, LYST, TRNT1, OSM
